Possible Homo sapiens genes, matched automatically to the figure's text: INSR, PTEN, APOB, GYS2, SIRT1, GCK, TFAM, FASN, CPT1A, DGAT2

Caption: Integrated hepatic insulin signaling and metabolic pathways under insulin resistant conditions such as MASLD. Hepatic IR, a hallmark of MASLD, is characterized by impaired insulin suppression of HGP, primarily driven by excess FFAs, DAGs, and ceramides. These lipid metabolites activate PKCs and inhibit INSR–IRS–AKT signaling. A key paradox in MASLD is selective hepatic IR: insulin fails to suppress gluconeogenesis but still promotes lipogenesis via mTORC1, SREBP-1c, and aPKCs. These pathways also feature multiple divergent insulin signaling components. DNL is highly active in MASLD, driven by hyperinsulinemia and carbohydrate-induced ChREBP activation. In IR states, a failure of insulin to facilitate degradation of ApoB as well as increased levels of FFAs and increased lipogenesis stimulate VLDL secretion. Nodes: lines and pathway regulation are presented similarly to the Fig. 1, except that pink-colored nodes and pathways indicate an increase by insulin action. *Abbreviations: GLUT2, glucose transporter 2; MRC, mitochondrial respiratory chain; mtProtein, mitochondrial ribosomal protein; NRF1, nuclear respiratory factor 1; SIRT1, sirtuin 1; and TFAM, mitochondrial transcription factor A
Paper: Hepatic Insulin Resistance and Steatosis in Metabolic Dysfunction-Associated Steatotic Liver Disease: New Insights into Mechanisms and Clinical Implications. Xuan Trong Truong, et al. Diabetes Metab J. 2025 Sep;49(5). PMC12436041, F2
Pathway figure: Integrated hepatic insulin signaling and metabolic pathways under insulin resistant conditions such as MASLD
